Gluconeogenesis in Methanocorpusculum labreanum (strain ATCC 43576 / DSM 4855 / Z)

Class: Carbohydrate biosynthesis

Member: Fructose-1,6-bisphosphatase class 1, gene fbp (Mlab_1328), UniProt A2ST39, EC 3.1.3.11
  beta-D-fructose 1,6-bisphosphate + H2O = beta-D-fructose 6-phosphate + phosphate [RHEA:11064]
  Cofactors: Mg(2+)
  Location: Cytoplasm
  Evidence for the pathway: by sequence model
Member: Triosephosphate isomerase, gene tpiA (Mlab_1172), UniProt A2SSN5, EC 5.3.1.1
  D-glyceraldehyde 3-phosphate = dihydroxyacetone phosphate [RHEA:18585]
  Location: Cytoplasm
  Function: Involved in the gluconeogenesis. Catalyzes stereospecifically the conversion of dihydroxyacetone phosphate (DHAP) to D-glyceraldehyde-3-phosphate (G3P).
  Evidence for the pathway: by sequence model
